OptFlux repository model iLB1027: UREA CYCLE
Organism: an organism that the file does not name
1 reaction and 1 gene.
The model file names no subsystems; reactions are grouped by the subsystem or pathway that their identifiers have in BiGG, VMH, KEGG or MetaCyc, so a group may be only a fragment of its pathway.

reaction | equation | compartment | EC | gene rule | PMID
CPS_m: Carbamoyl phosphate synthase (ammonia) | NH4+ + 2 ATP + H2O + CO2 → Phosphate + 2 ADP + Carbamoyl phosphate + 3 H+ | mitochondrion | 6.3.4.16 | G_309585 | -